Dynamical constraints on a signaling pathway involved in tissue differentiation in rat correlate with allelic variation at the population level in the same pathway in fruit flies, revealing a link between dynamics and evolution
Understanding Modularity in Molecular Networks Requires Dynamics. Roger P. Alexander, et al. Sci Signal. ;2(81):pe44-pe44. PMC4243459, F2

Dynamical constraints on a signaling pathway involved in tissue differentiation in rat correlate with allelic variation at the population level in the same pathway in fruit flies, revealing a link between dynamics and evolution. The “stiffest” combination of parameters was associated with the Ras and Raf proteins at the top of the pathway, and in fruit flies Ras and Raf exhibit the least allelic variation of all of the components of the pathway, consistent with the concept that stiff parameter combinations are constrained during evolution. The dotted box indicates that some accessory components of the two cascades are excluded here for clarity of presentation.
